Drug: Atiprimod dimaleate (USAN)
KEGG drug D03004

Properties:
  Formula: C22H44N2. (C4H4O4)2
  Exact mass: 568.3724
  Mol weight: 568.7425

Efficacy:
  Anti-inflammatory, Immunomodulator

Targets:
  JAK2
  JAK3

Pathways of the targets:
  Necroptosis (hsa04217)
  JAK-STAT signaling pathway (hsa04630)

Classification:
  Target-based classification of drugs > Protein kinases > Non-receptor tyrosine kinases > JAK family > JAK2
  Target-based classification of drugs > Protein kinases > Non-receptor tyrosine kinases > JAK family > JAK3

Comment:
  Chemical structure group: DG02069

Cross-references:
  CAS: 183063-72-1
  PubChem: 17397160
  ChEMBL: CHEMBL3989809
  LigandBox: D03004
